An enzyme

## Reaction
- [xanthine dehydrogenase] + glutathione disulfide = [xanthine oxidase] + 2 glutathione

## Reactions in KEGG
- [Xanthine dehydrogenase] + Glutathione disulfide <=> [Xanthine oxidase] + 2 Glutathione (R04039)

## Substrates
- [xanthine dehydrogenase]; glutathione disulfide

## Products
- [xanthine oxidase]; glutathione

## Pathways
- Glutathione metabolism (map00480)
- Metabolic pathways (map01100)

This enzyme is enzyme-thiol transhydrogenase (glutathione-disulfide).
EC 1.8.4.7
Class: Oxidoreductases > Acting on a sulfur group of donors > With a disulfide as acceptor
Systematic name: [xanthine-dehydrogenase]:glutathione-disulfide S-oxidoreductase
Also called: [xanthine-dehydrogenase]:oxidized-glutathione S-oxidoreductase; enzyme-thiol transhydrogenase (oxidized-glutathione); glutathione-dependent thiol:disulfide oxidoreductase; thiol:disulphide oxidoreductase

## Comment
- Converts EC 1.17.1.4 xanthine dehydrogenase into EC 1.17.3.2 xanthine oxidase in the presence of glutathione disulfide; also reduces the disulfide bond of ricin. Not inhibited by Cu2+ or thiol reagents.

## History
- EC 1.8.4.7 created 1989, modified 2002

## References
- Battelli MG and Lorenzoni E. Purification and properties of a new glutathione-dependent thiol:disulphide oxidoreductase from rat liver. Biochem J 207:133-8 (1982) PMID:6960894
